CRISPRi-Mediated Down-Regulation of the Cinnamate-4-Hydroxylase (C4H) Gene Enhances the Flavonoid Biosynthesis in Nicotiana tabacum
CRISPRi-Mediated Down-Regulation of the Cinnamate-4-Hydroxylase (C4H) Gene Enhances the Flavonoid Biosynthesis in Nicotiana tabacum. Chou Khai Soong Karlson, et al. Biology (Basel). 2022 Aug;11(8):1127. PMC9404795, F6

The proposed biosynthesis pathway of flavonoid in the C4H-silenced cells of Nicotiana tabacum. The dotted arrows show the potential diversion of metabolic flux. Alphabet in red indicates reduced expression, whereas alphabet in green indicates enhanced gene expression. PAL, phenylalanine ligase; C4H, cinnamate-4-hydroxylase; 4CL, 4-coumarate ligase; CHS, chalcone synthase; CHI, chalcone isomerase; UGCT, UDP-glucose:cinnamate glucosyltransferase; HCGQT, hydroxycinnamoyl glucose:quinate hydroxycinnamoyl transferase; CC4H, cinnamoyl-CoA 4-hydroxylase. The enzymes for 4-hydroxylation of cinnamoyl-CoA have not been demonstrated yet. Hence, CC4H is indicated in brackets showing their potential role.
